Candidate Homo sapiens genes, from OCR of the figure and alias matching: IRS1, MTOR, FOXO3, ULK1, BDNF, FGF21, LIF, SPARC

Caption: Effect of BD exposure during adolescence on skeletal muscle metabolism and myokine secretion. When EtOH is consumed in large amounts, as in BD exposure, it arrives at other tissues like SKM. This EtOH generates a great amount of reactive oxygen species, which in the end lead to the appearance of oxidative stress. Consequently, the expression ratio of pAMPK/tAMPK increases, resulting in a stimulated AMPK function. The active AMPK, as an important energy status sensor, regulates several other proteins. On the one hand, it inhibits the expression of SREBP1 and mTOR, which, respectively, will decrease the lipid and protein synthesis; on the other hand, AMPK stimulates FOXO3a and ULK1 expressions. FOXO3a will result in the stimulation of the protein breakdown pathways: it promotes the initiation of autophagy; and increasing the Atrogin-1/MAFBX expression, it also activates the proteosome system. Besides, ULK1, together with FOXO3a, will stimulate the initiation of autophagy and the mitochondrial autophagy process (mitophagy). Additionally, the oxidative stress diminishes the expression of IRS-1, which will not stimulate Akt. This protein, when active, stimulates mTOR and inhibits FOXO3a; in this case, being inactive, it will produce the opposite effects, promoting a general IR process. Furthermore, EtOH exposition seriously affects myokine secretion to serum, increasing IL-6 and myostatin levels and decreasing BDNF, fractalkine, FGF21, irisin, LIF, and SPARC values. This altered pattern of secretion contributes to the muscular destruction, the insulin resistance, and to the development of a cognitive impairment. In summary, BD exposition promoted the lipolysis and protein degradation in SKM and inhibited protein synthesis and lipogenesis, also altering the insulin signaling pathway, contributing to a general IR process. Solid lines and hatched lines indicate stimulatory and inhibitory actions, respectively
Paper: Binge drinking leads to an oxidative and metabolic imbalance in skeletal muscle during adolescence in rats: endocrine repercussion. Inés Romero-Herrera, et al. J Physiol Biochem. 2023 Sep 7;79(4):NA. PMC10635949, F5
Pathway figure: Effect of BD exposure during adolescence on skeletal muscle metabolism and myokine secretion
